lipid metabolism enabled by spast Drer
GO-CAM causal activity model. Organism: Danio rerio.

Steps, upstream to downstream:
1. activity of spast [mutant phenotype: PMID 32315314]
   is causally upstream of or within lipid droplet organization [mutant phenotype: PMID 32315314]
2. activity of spast [mutant phenotype: PMID 32315314]
   is causally upstream of or within skeletal muscle fiber development [mutant phenotype: PMID 32315314]
3. activity of spast [mutant phenotype: PMID 32315314]
   is causally upstream of or within step 4 (endoplasmic reticulum organization) [mutant phenotype: PMID 32315314]
4. endoplasmic reticulum organization
   occurs in: slow muscle cell [PMID 32315314]; fast muscle cell [PMID 32315314]

Gene products: spast